# SGK1
Type: protein
Organism: Homo sapiens
Identifier: O00141
Protein name: Serine/threonine-protein kinase Sgk1

Curated causal relations that act on it:
1. MAPK7 (Mitogen-activated protein kinase 7) up-regulates SGK1 by phosphorylation at Ser78 (ANPSPPPsPSQQINL).
  Evidence (PMID 11254654; Homo sapiens): Bmk1 mediates growth factor-induced cell proliferation through direct cellular activation of serum and glucocorticoid-inducible kinasebmk1 activates sgk by phosphorylation at serine 78.
2. MTOR (Serine/threonine-protein kinase mTOR) up-regulates SGK1 by phosphorylation at Ser422 (AEAFLGFsYAPPTDS); acting in mTORC1, mTORC2.
  Evidence (PMID 18925875; Homo sapiens): Mtorc2 immunoprecipitated from wild-type, but not from mlst8- or rictor-knockout cells, phosphorylated sgk1 at ser(422)
  Evidence (PMID 18570873; Homo sapiens): Mtor phosphorylated sgk1, but not sgk1-s422a, in vitro. Sgk1 phosphorylated p27 in vitro. These data implicate sgk1 as an mtorc1 (mtor-raptor) substrate. mtor may promote g1 progression in part through sgk1 activation
3. NEK6 (Serine/threonine-protein kinase Nek6) up-regulates the activity of SGK1 by phosphorylation at Ser422 (AEAFLGFsYAPPTDS), Ser377 (PPFNPNVsGPNDLRH).
  Evidence (PMID 12023960; in vitro): The present study is the first report of a protein kinase (NEK6) capable of phosphorylating the hydrophobic motif of SGK1, although our data suggest that NEK6 may not mediate this reaction in cells. Nevertheless, the phosphorylation of the hydrophobic motif of SGK1in vitro, coupled with the phosphorylation of the T-loop with PDK1, may be a useful way of generating fully active wild type SGK1. Ser377 and Ser422of SGK1, and the CDK7 T-loop peptide, which are phosphorylated by NEK6.
  Evidence (PMID 12023960; in vitro): In contrast, we demonstrate for the first time that NEK6 phosphorylates SGK1 efficiently at its hydrophobic motif in vitro and peptide-mapping analysis indicates that this is the major site of phosphorylation (Fig 3). Ser377 is a more minor site of phosphorylation located in the kinase domain of SGK1, which has not been reported to undergo phosphorylation previously. the phosphorylation of the hydrophobic motif of SGK1 in vitro, coupled with the phosphorylation of the T-loop with PDK1, may be a useful way of generating fully active wild type SGK1
4. PDPK1 (3-phosphoinositide-dependent protein kinase 1) up-regulates SGK1 by phosphorylation at Thr256 (EHNSTTStFCGTPEY).
  Evidence (PMID 12387817; Chlorocebus aethiops): Thus, it was suggested that NHERF2 mediates the activation and phosphorylation of SGK1 by PDK1 through its first PDZ domain and PIF motif, as a novel SGK1 activation mechanism.
  Evidence (PMID 10191262; Homo sapiens, HEK-293 cell): This is followed by the ptdins(3,4,5)p3-independent phosphorylation at thr256 that activates sgk, and is catalysed by pdk1
  Evidence (PMID 15209375; Homo sapiens): Here, we review recent biochemical, genetic and structural studies on the 3-phosphoinositide-dependent protein kinase-1 (pdk1), which phosphorylates and activates the agc kinase members regulated by pi 3-kinase. We also discuss whether inhibitors of pdk1 might have chemotherapeutic potential in the treatment of cancers in which the pdk1-regulated agc kinases are constitutively activated.
5. PDPK1 (3-phosphoinositide-dependent protein kinase 1) up-regulates the activity of SGK1 by phosphorylation at Thr256 (EHNSTTStFCGTPEY), Ser422 (AEAFLGFsYAPPTDS).
  Evidence (PMID 10191262; in vitro): PDK1 activates SGK in vitro by phosphorylating Thr256.
  Evidence (PMID 10191262; in vitro): The activation of SGK by PDK1 in vitro is unaffected by PtdIns(3,4,5)P3, abolished by the mutation of Ser422 to Ala, and greatly potentiated by mutation of Ser422 to Asp
6. PDPK2P (Putative 3-phosphoinositide-dependent protein kinase 2) up-regulates SGK1 by phosphorylation at Thr256 (EHNSTTStFCGTPEY).
  Evidence (PMID 10191262; Homo sapiens): Our results are consistent with a model in which activation of sgk by igf-1 or hydrogen peroxide is initiated by a ptdins(3,4, 5)p3-dependent activation of pdk2, which phosphorylates ser422.
7. PRKACA (cAMP-dependent protein kinase catalytic subunit alpha) up-regulates the activity of SGK1 by phosphorylation at Thr369 (DLINKKItPPFNPNV).
  Evidence (PMID 11096081; in vitro): In this publication, we demonstrate that cAMP can activate Sgk and that this effect is mediated by PKA, which directly phosphorylates Thr369 in Sgk.
8. mTORC1 (complex: MTOR, RPTOR, DEPTOR, AKT1S1, MLST8) up-regulates the activity of SGK1 by phosphorylation at Ser422 (AEAFLGFsYAPPTDS).
  Evidence (PMID 18570873; in vitro): Mtor phosphorylated sgk1, but not sgk1-s422a, in vitro. Sgk1 phosphorylated p27 in vitro. These data implicate sgk1 as an mtorc1 (mtor-raptor) substrate. mtor may promote g1 progression in part through sgk1 activation
9. mTORC2 (complex: MTOR, EEF1A1, PRR5, RICTOR, DEPTOR, MLST8) up-regulates SGK1 by phosphorylation at Ser422 (AEAFLGFsYAPPTDS).
  Evidence (PMID 18925875; Homo sapiens): Mtorc2 immunoprecipitated from wild-type, but not from mlst8- or rictor-knockout cells, phosphorylated sgk1 at ser(422)
10. NR3C1 (Glucocorticoid receptor) up-regulates the quantity of SGK1 by transcriptional regulation (indirect).
  Evidence (PMID 15793248; Rattus norvegicus): We show here that dexamethasone upregulates transcription and expression of the serum- and glucocorticoid-inducible kinase 1 (SGK1) in insulin-secreting cells, an effect reversed by mifepristone (RU486), an antagonist of the nuclear glucocorticoid receptor.
11. YAP1 (Transcriptional coactivator YAP1) increases the expression of SGK1 by transcriptional regulation (indirect).
  Evidence (PMID 35216681): Importantly, YAP-dependent regulation of serum- and glucocorticoid-regulated kinase 1 (SGK1) is required to activate mTORC1/SREBP and stimulate de novo lipogenesis.
12. MECP2 (Methyl-CpG-binding protein 2) represses the expression of SGK1 by transcriptional regulation.
  Evidence (PMID 16002417; Mus musculus): These results are compatible with the hypothesis that MeCP2 associates with the Sgk and Fkbp5 promoters and has a repressive effect that is over-ridden by elevated glucocorticoids in response to stress.